Reaction: 2-(4'-Chlorophenyl)-3,3-dichloropropenoate <-> 4-Chlorophenyl acetate (SABIO-RK)